KRTAP9-9 (Homo sapiens): relations recorded in Comparative Toxicogenomics Database

KRTAP9-9 is affected by (+)-catechin [PMID 24763279]; Zinc deficiency [PMID 18356318]; aflatoxin B1 [PMID 27153756]; benzo[a]pyrene [PMID 22316170].